Metabolites in the tyrosine pathway associated with gross-motor milestones achievement
Delayed Motor Milestones Achievement in Infancy Associates with Perturbations of Amino Acids and Lipid Metabolic Pathways. Rebecca Kofod Vinding, et al. Metabolites. 2020 Sep;10(9):337. PMC7570268, F5

Metabolites in the tyrosine pathway associated with gross-motor milestones achievement. The metabolites present in the multivariate model are reported in a frame color based on the association with the milestone: the fast achievers (blue) or slow achievers (red).

Automatic matches of the figure's words to Homo sapiens gene names (unchecked): DDC, COMT, TPO
